Regulated entity: (E)-hexadec-2-enoyl-CoA(4-)
Type: small molecule
Organism: Homo sapiens
Identifier: CHEBI:61526

Curated causal relations that act on it:
ACADVL (Very long-chain acyl-CoA dehydrogenase, mitochondrial) up-regulates the quantity of (E)-hexadec-2-enoyl-CoA(4-) (small molecule) by chemical modification.
  Evidence (PMID 20490924; Homo sapiens): VLCAD is a dimer of two identical subunits bound to the inner mitochondrial membrane (Fig. 1) and accepts long chain acyl-CoAs as substrate (Fig. 4a).The different ACADs catalyze the following reaction: acyl-CoA + FAD - trans-2-enoyl-CoA + FADH2

palmitoyl-CoA(4-) (small molecule) up-regulates the quantity of (E)-hexadec-2-enoyl-CoA(4-) (small molecule) as its precursor.
  Evidence (PMID 20490924; Homo sapiens): VLCAD is a dimer of two identical subunits bound to the inner mitochondrial membrane (Fig. 1) and accepts long chain acyl-CoAs as substrate (Fig. 4a).The different ACADs catalyze the following reaction: acyl-CoA + FAD - trans-2-enoyl-CoA + FADH2

Trifunctional enzyme (complex: HADHA, HADHB) down-regulates the quantity of (E)-hexadec-2-enoyl-CoA(4-) (small molecule) by chemical modification.
  Evidence (PMID 30850536; Homo sapiens): Membrane-bound mitochondrial trifunctional protein (TFP) catalyzes β-oxidation of long chain fatty acyl-CoAs, employing 2-enoyl-CoA hydratase (ECH), 3- hydroxyl-CoA dehydrogenase (HAD), and 3-ketothiolase (KT) activities consecutively.